A KEGG ortholog group

Diseases
- Familial hemophagocytic lymphohistiocytosis (H00109)

Functional classification
- KEGG Orthology (KO) > Brite Hierarchies > Protein families: genetic information processing > Membrane trafficking
- KEGG Orthology (KO) > Brite Hierarchies > Protein families: signaling and cellular processes > Exosome
- Membrane trafficking > SNARE > SNARE associated proteins > Syntaxin-binding proteins
- Exosome > Exosomal proteins > Exosomal proteins of epithelial cells
- Exosome > Exosomal proteins > Exosomal proteins of other body fluids (saliva and urine)
- Exosome > Exosomal proteins > Exosomal proteins of melanoma cells

This ortholog is syntaxin-binding protein 2.
KEGG ortholog K15300
Symbol: STXBP2, MUNC18-2

Genes in model organisms
- Homo sapiens (human): STXBP2
- Mus musculus (house mouse): Stxbp2
- Rattus norvegicus (rat): Stxbp2
- Danio rerio (zebrafish): stxbp2

Cross-references
- GO: 0017075 0030348

References
- Toonen RF and Verhage M. Vesicle trafficking: pleasure and pain from SM genes. Trends Cell Biol 13:177-86 (2003) doi:10.1016/S0962-8924(03)00031-X
- Tellam JT et al. Molecular identification of two novel Munc-18 isoforms expressed in non-neuronal tissues. J Biol Chem 270:5857-63 (1995) PMID:7890715
